Reaction: methicillin (MNXM157859) + H2O (WATER) = Substituted beta-amino acid (MNXM740674)
Not balanced or not checked.
Compounds:
- methicillin (MNXM157859; chebi:6827), C17H20N2O6S, charge 0, SMILES COC1=CC=CC(OC)=C1C(=O)N[C@@H]1C(=O)N2[C@@H]1SC(C)(C)[C@@H]2C(=O)O
- H2O (WATER; mnx:WATER), H2O, charge 0, SMILES [H]O[H]
- Substituted beta-amino acid (MNXM740674; sabiorkM:6865)

The same reaction in each source database:
- SABIO-RK: H2O + Methicillin = Substituted beta-amino acid

Names: beta-lactamase
EC numbers: 3.5.2.6 (beta-lactamase)
Source identifiers: SABIO-RK 9861
MetaNetX MNXR134066
